Pathway figure: Genes Related to Cognition after tDCS in an Intermittent Hypoxic Brain Injury Rat Model
Paper: Regulation of Genes Related to Cognition after tDCS in an Intermittent Hypoxic Brain Injury Rat Model. Jin-Won Lee, et al. Genes (Basel). 2022 Oct;13(10):1824. PMC9601999, F4
Candidate Homo sapiens genes, from OCR of the figure and alias matching: NGF, FRS2, SHB, SHE, CRK, GAB1, CDC42, RAC1, RHOD, BAX, NES
Candidate Mus musculus genes, from OCR of the figure and alias matching: Ngf, Frs2, Shb, She, Crk, Gab1, Cdc42, Rac1, ras, Rhod, tp, Bax, Nes

Caption: KEGG Mapper Tool Analysis. This figure represents the neurotrophin signaling pathway after tDCS (coral: upregulation, blue: downregulation). Compared with the control group, the upregulated genes in the stimulation group after tDCS were SOS, Raf, PI3K, Rac1, IRAK, and Bax (p < 0.05). Compared with the control group, the downregulated genes in the stimulation group after tDCS were CHK, Crk, Rap1, p38, Ras, and NF-kB (p < 0.05).
